A biosynthetic gene cluster
Organism: Pyricularia oryzae 70-15 (NCBI taxon 242507)
Biosynthetic class: PKS
Locus: CM001235.1, positions 1536909-1553606. Evidence linking the locus to the compound: Gene expression correlated with compound production; Knock-out studies
Annotation: completeness unknown, quality questionable.

Genes, in cluster order
- MGG_14657 (EHA48592.1; 265 aa, - strand): hypothetical protein
- MGG_14658 (EHA48593.1; 422 aa, - strand): hypothetical protein
- MGG_00806 (EHA48594.1; 2758 aa, + strand): hypothetical protein. predicted role: biosynthetic; domain order PKS_KS(Iterative-KS) - PKS_AT - PKS_DH - cMT - PKS_ER - PKS_KR - PKS_PP

References: PMID 30443971, doi:10.1016/s0040-4039(00)72224-6, doi:10.1080/14786419.2019.1679133

This cluster makes nectriapyrone C, nectriapyrone D, nectriapyrone (MIBiG BGC0002155).

Compounds
- nectriapyrone C: SMILES CC=C(CO)C1=CC(OC)=C(C)C(=O)O1; database ids pubchem:156580352, npatlas:NPA002130, chemspider:78434634
- nectriapyrone D: SMILES COC1=C(C)C(=O)OC(/C(C)=C/CO)=C1; database ids npatlas:NPA032464, pubchem:135563708
- nectriapyrone: SMILES C/C=C(\C)C1=CC(OC)=C(C)C(=O)O1; bioactivity: antibacterial, phytotoxic at 1.0 mg/mL; database ids npatlas:NPA033440, pubchem:5358550